# Late erythroid
Organism: Homo sapiens
Source: CellTypist, cell subtype

Members (8):
- CA1, CTAG2, GYPA, GYPB, HBA2, IFIT1B, KLRF2, TCL1B